iSbBS512_1146: Reactions with no subsystem
Organism: Shigella boydii CDC 3083-94
20 reactions and 23 genes.

- ATP + Heptosyl-phospho-heptosyl-heptosyl-kdo2-lipidA -> ADP + H+ + Phospho-heptosyl-phospho-heptosyl-heptosyl-kdo2-lipidA in the cytosol. LPS heptose kinase II (LPS core synthesis), encoded by rfaY [SbBS512_E4052].
- 2 GTP -> Cyclic diguanosine monophosphate + 2 Diphosphate in the cytosol. Diguanylate cyclase, encoded by yfeA or SbBS512_E0302 or yneF or yeaJ or SbBS512_E1077 or dosC or SbBS512_E2033 or yliF.
- Galactosyl-glucosyl-inner core oligosaccharide lipid A + UDPglucose -> Glucosyl-galactosyl-glucosyl-inner core oligosaccharide lipid A + H+ + UDP in the cytosol. Glucosyltransferase II (LPS core synthesis), encoded by rfaI [SbBS512_E4054].
- Glucosyl-galactosyl-glucosyl-inner core oligosaccharide lipid A + UDPglucose -> Glucosyl-glucosyl-galactosyl-glucosyl-inner core oligosaccharide lipid A + H+ + UDP in the cytosol. Glucosyltransferase III (LPS core synthesis), encoded by waaW [SbBS512_E4051].
- 2,3-dehydroadipyl-CoA + H2O -> (3S)-3-Hydroxyadipyl-CoA in the cytosol. 2,3-dehydroadipyl-CoA hydratase (EC 4.2.1.17), encoded by fadB [SbBS512_E4316] or fadJ [SbBS512_E2721].
- Choline + NAD+ -> Betaine aldehyde + H+ + NADH in the cytosol. Choline dehydrogenase (EC 1.1.1.1), encoded by adhE [SbBS512_E1406] or adhB [SbBS512_E4004].
- Decanoyl-CoA (n-C10:0CoA) + NAD+ -> Trans-Dec-2-enoyl-CoA + H+ + NADH in the cytosol. Acyl-CoA dehydrogenase (decanoyl-CoA) (EC 1.3.99.3), encoded by fadE [SbBS512_E0217].
- (S)-3-Hydroxyisobutyryl-CoA + H2O -> 3-Hydroxy-2-methylpropanoate + CoA + H+ in the cytosol. 3-hydroxyisobutyryl-CoA hydrolase (EC 3.1.2.4), encoded by SbBS512_E4743.
- NAD+ + Palmitoyl-CoA (n-C16:0CoA) -> H+ + Trans-Hexadec-2-enoyl-CoA + NADH in the cytosol. Acyl-CoA dehydrogenase (hexadecanoyl-CoA), encoded by fadE [SbBS512_E0217].
- 2-Octaprenyl-6-methoxy-1,4-benzoquinone + S-Adenosyl-L-methionine -> 2-Octaprenyl-3-methyl-6-methoxy-1,4-benzoquinone + S-Adenosyl-L-homocysteine + H+ in the cytosol. URFGTT (EC 2.1.1.163, 2.1.1.201), encoded by ubiE [SbBS512_E4305].
- Dodecanoyl-CoA (n-C12:0CoA) + NAD+ -> Trans-Dodec-2-enoyl-CoA + H+ + NADH in the cytosol. Acyl-CoA dehydrogenase (dodecanoyl-CoA), encoded by fadE [SbBS512_E0217].
- H+ + Trans-Hex-2-enoyl-CoA + NADH -> Hexanoyl-CoA (n-C6:0CoA) + NAD+ in the cytosol. Acyl-CoA dehydrogenase (hexanoyl-CoA) (EC 1.3.1.44), encoded by fadE [SbBS512_E0217].
- NAD+ + Octanoyl-CoA (n-C8:0CoA) -> H+ + NADH + Trans-Oct-2-enoyl-CoA in the cytosol. Acyl-CoA dehydrogenase (octanoyl-CoA) (EC 1.3.99.3), encoded by fadE [SbBS512_E0217].
- NAD+ + Tetradecanoyl-CoA (n-C14:0CoA) -> H+ + NADH + Trans-Tetradec-2-enoyl-CoA in the cytosol. Acyl-CoA dehydrogenase (tetradecanoyl-CoA) (EC 1.3.99.3), encoded by fadE [SbBS512_E0217].
- FAD + L-Malate -> FADH2 + Oxaloacetate in the cytosol. (S)-Malate:(acceptor) oxidoreductase (EC 1.1.5.4), encoded by mqo [SbBS512_E0730].
- 2-Demethylmenaquinone 8 + S-Adenosyl-L-methionine -> S-Adenosyl-L-homocysteine + H+ + Menaquinone 8 in the cytosol. S-adenosylmethione:2-demethylmenaquinone methyltransferase, encoded by ubiE [SbBS512_E4305].
- O2 + Phenylpyruvate -> 2-Hydroxyphenylacetate + CO2 in the cytosol. Phenylpyruvate:oxygen oxidoreductase (hydroxylating,decarboxylating) (EC 1.13.11.27), encoded by SbBS512_E3135.
- L-Lysine -> (3S)-3,6-Diaminohexanoate in the cytosol. Lysine 2,3-aminomutase (EC 5.4.3.2), encoded by SbBS512_E4676.
- L-Malate [extracellular space] + Sodium [extracellular space] -> L-Malate [periplasm] + Sodium [periplasm]. Na+/malate symporter, encoded by ybhI.
- UDP-N-acetyl-D-glucosamine -> UDP-N-acetyl-D-galactosamine in the cytosol. UDP-N-acetylglucosamine 4-epimerase (EC 5.1.3.7, 5.1.3.2), encoded by gne [SbBS512_E1190].